Neuropeptide Y receptors
Class: G protein-coupled receptor

Members:
1. Y1 receptor: NPY1R (neuropeptide Y receptor Y1)
2. Y2 receptor: NPY2R (neuropeptide Y receptor Y2)
3. Y4 receptor: NPY4R (neuropeptide Y receptor Y4)
4. Y5 receptor: NPY5R (neuropeptide Y receptor Y5)
5. y6 receptor: NPY6RP (neuropeptide Y receptor Y6, pseudogene)